Organisms with evidence: Bacillus subtilis, Bos taurus, Clostridium, Homo sapiens, Pseudomonas, Pseudomonas aeruginosa, Pseudomonas putida, Rattus norvegicus, Salmonella enterica enterica serovar Typhimurium, Streptomyces avermitilis, Sulfolobus solfataricus
Source: MetaCyc

Steps:
1. L-isoleucine + 2-oxoglutarate <=> L-glutamate + (S)-3-methyl-2-oxopentanoate (EC 2.6.1.42)
   enzyme: L-isoleucine:2-oxoglutarate aminotransferase [Saccharomyces cerevisiae], encoded by BAT1 (YHR208W)
   enzyme: branched-chain-amino-acid aminotransferase [Methanothermobacter thermautotrophicus], encoded by ilvE (MTH_1430); cofactors: pyridoxal 5'-phosphate
   enzyme: isoleucine transaminase [Escherichia coli], encoded by ilvE (b3770); cofactors: pyridoxal 5'-phosphate; located in cytosol
   enzyme: L-isoleucine:2-oxoglutarate aminotransferase [Pseudomonas aeruginosa], encoded by ilvE (PA5013); cofactors: pyridoxal 5'-phosphate
   enzyme: L-isoleucine:2-oxoglutarate aminotransferase [Methanococcus aeolicus], encoded by ilvE (A6UWA0)
2. (S)-3-methyl-2-oxopentanoate + NAD+ + coenzyme A <=> 2-methylbutanoyl-CoA + NADH + CO2 (EC 1.2.1.25)
   enzyme: 3-methyl-2-oxopentanoate dehydrogenase [Homo sapiens], encoded by BCKDHB (P21953) + BCKDHA (P12694) + DBT (P11182) + DLD (P09622)
   enzyme: 2-keto-3-methyl-valerate dehydrogenase [Bacillus subtilis], encoded by bfmBAB (BSU24040) + bfmBAA (BSU24050) + bfmBB (BSU24030) + pdhD (BSU14610)
3. 2-methylbutanoyl-CoA + an oxidized electron-transfer flavoprotein + H+ <=> (E)-2-methylcrotonoyl-CoA + a reduced electron-transfer flavoprotein (EC 1.3.8.5)
   enzyme: S-2-methylbutryl-CoA:FAD oxidoreductase [Streptomyces avermitilis], encoded by acdH (Q9XCG5)
   enzyme: S-2-methylbutryl-CoA:FAD oxidoreductase [Rattus norvegicus], encoded by Acadsb (P70584)
   enzyme: 2-methylbutanoyl-CoA dehydrogenase, gene not recorded (protein 2-methyl branched-chain Acyl-CoA dehydrogenase monomer); cofactors: FAD; inhibited by Hg2+, Ag2+, acetoacetyl-CoA, (E)-2-methylcrotonoyl-CoA
4. (E)-2-methylcrotonoyl-CoA + H2O <=> (2S,3S)-3-hydroxy-2-methylbutanoyl-CoA (EC 4.2.1.150)
   enzyme: tiglyl-CoA hydrase, gene not recorded (protein enoyl-CoA hydratase subunit); inhibited by acetyl-CoA (competitive), propanoyl-CoA (competitive), 3-methylcrotonyl-CoA (uncompetitive), acetoacetyl-CoA (competitive)
   enzyme: 2-methyl-3-hydroxybutyryl-CoA hydro-lyase [Bos taurus], encoded by ECHS1 (Q58DM8)
   enzyme: Tiglyl-CoA hydratase [Pseudomonas putida], encoded by ech
5. NAD+ + (2S,3S)-3-hydroxy-2-methylbutanoyl-CoA <=> H+ + NADH + 2-methylacetoacetyl-CoA (EC 1.1.1.178)
   enzyme: 2-methylacetoacetyl-coenzyme A reductase, gene not recorded (protein 2-methylacetoacetyl-coenzyme A reductase subunit); inhibited by acetyl-CoA
   enzyme: 3-hydroxy-2-methylbutyryl-CoA dehydrogenase [Homo sapiens], encoded by HSD17B10 (Q99714)
   enzyme: 3-hydroxy-2-methylbutyryl-CoA dehydrogenase [Pseudomonas putida], encoded by fadB2x (Q88KS5)
6. propanoyl-CoA + acetyl-CoA <=> 2-methylacetoacetyl-CoA + coenzyme A (EC 2.3.1.16)
   enzyme: 3-oxoacyl CoA thiolase [Saccharomyces cerevisiae], encoded by POT1 (YIL160C)
   enzyme: 2-methylacetoacetyl-CoA thiolase [Homo sapiens], encoded by ACAT1 (P24752); activated by K+ (allosteric)

Genes (18): BAT1, ilvE, BCKDHB, BCKDHA, DBT, DLD, bfmBAB, bfmBAA, bfmBB, pdhD, acdH, Acadsb, ECHS1, ech, HSD17B10, fadB2x, POT1, ACAT1

Pathway name: L-isoleucine degradation I

Identifier: ILEUDEG-PWY
Pathway class: L-isoleucine Degradation
Linked pathways: propanoyl-CoA -> propanoyl CoA degradation I
Expected taxonomic range: Eukaryota; Archaea; Bacteria
References: PMID 4150713, 773366

Summary:
L-isoleucine is one of the three main branched chain amino acids (BCAAs), along with L-leucine and L-valine. The catabolic pathways of the BCAAs can be divided into two sequential series of reactions, referred to as the common pathway and the distal pathway.

The common pathway includes the enzymes branched-chain-amino-acid aminotransferase, branched-chain α-keto acid dehydrogenase complex, and 2-methylacyl-CoA dehydrogenase. These three enzymes catalyze the conversion of all three BCAAs to their respective acyl-CoA derivatives (methylacrylyl-CoA, 3-methylcrotonyl-CoA, and (E)-2-methylcrotonoyl-CoA for L-valine, L-leucine, and L-isoleucine, respectively), though the intermediates formed by these enzymes are different for the different amino acids. The distal parts of the pathways are completely different for the three BCAAs, and comprise enzymes specific for each amino acid [PMID 773366].

This Isoleucine degradation pathway is wide spread, and is found in many microorganisms, higher plants, and animals (including mammals).

The catabolism of L-isoleucine begins with its transamination to (S)-3-methyl-2-oxopentanoate, followed by oxidative decarboxylation to 2-methylbutanoyl-CoA. 2-methylbutanoyl-CoA then undergoes a four-step β oxidation process, involving dehydrogenation to (E)-2-methylcrotonoyl-CoA, hydration to 2-methyl-3-hydroxybutyryl-CoA, dehydrogenation to 2-methylacetoacetyl-CoA, and finally a thioester hydrolysis forming acetyl-CoA and propanoyl-CoA [PMID 4150713].
